MNXR186008: reaction in the MetaNetX namespace

Reaction: CPD0-1192 (MNXM726758) [side 1] = CPD0-1192 (MNXM726758) [side 2]
Mass and charge balanced. Transport between compartments.
Compounds:
- CPD0-1192 (MNXM726758; seedM:cpd26014), C32H52N4O21*2, charge 0, SMILES [*]OC[C@H]1O[C@@H](OC[C@H]2O[C@@H](OC[C@H]3O[C@@H](OC[C@H]4O[C@@H](O[*])[C@H](NC(C)=O)[C@@H](O)[C@@H]4O)[C@H](NC(C)=O)[C@@H](O)[C@@H]3O)[C@H](NC(C)=O)[C@@H](O)[C@@H]2O)[C@H](NC(C)=O)[C@@H](O)[C@@H]1O

The same reaction in each source database:
- ModelSEED rxn44928: CPD0-1192 [inside] = CPD0-1192 [outside]
